OTUD4: innate immunity interactions
Curated in InnateDB. Organism: Homo sapiens.

- PRR5 interacts with OTUD4 (physical association). anti tag coimmunoprecipitation, kidney cell line, PMID 17461779